L-arginine degradation via AST pathway in Hahella chejuensis (strain KCTC 2396)

Class: Amino-acid degradation

Sub-pathway: L-glutamate and succinate from L-arginine
Step 2 of 5: N-succinylarginine dihydrolase, gene astB (HCH_01951), UniProt Q2SKP0, EC 3.5.3.23
  N(2)-succinyl-L-arginine + 2 H2O + 2 H(+) = N(2)-succinyl-L-ornithine + 2 NH4(+) + CO2 [RHEA:19533]
  Evidence for the pathway: by sequence model
Step 4 of 5: N-succinylglutamate 5-semialdehyde dehydrogenase, gene astD (HCH_01950), UniProt Q2SKP1, EC 1.2.1.71
  N-succinyl-L-glutamate 5-semialdehyde + NAD(+) + H2O = N-succinyl-L-glutamate + NADH + 2 H(+) [RHEA:10812]
  Function: Catalyzes the NAD-dependent reduction of succinylglutamate semialdehyde into succinylglutamate.
  Evidence for the pathway: by sequence model
